Pathway figure: Asymmetric Dimethylarginine, Endothelial Dysfunction and Renal Disease
Paper: Asymmetric Dimethylarginine, Endothelial Dysfunction and Renal Disease. Luis Aldámiz-Echevarría, et al. Int J Mol Sci. 2012;13(9):11288-11311. PMC3472745, F2a
Candidate Homo sapiens genes, from OCR of the figure and alias matching: NOS1, NOS2, DDAH1, NOS3

Caption: (a) Arginine-nitric oxide metabolic pathway. The abbreviations stand for the following compounds: nitric oxide synthase (NOS), asymmetric dimethylarginine (ADMA), nitric oxide (NO), protein arginine methyltransferase (PRMT) and dimethylarginine dimethylaminohydrolase (DDAH); (b) Molecular diagram illustrating the inhibitory role of asymmetric dimethylarginine (ADMA) on nitric oxide (NO) production.
